Regulated entity: 3-phosphonatooxypyruvate(3-)
Type: small molecule
Organism: Homo sapiens
Identifier: CHEBI:18110

Curated causal relations that act on it:
PHGDH (D-3-phosphoglycerate dehydrogenase) up-regulates the activity of 3-phosphonatooxypyruvate(3-) (small molecule) by chemical modification.
  Evidence (PMID 25406093; Homo sapiens): PHDGH catalyzes the first reaction of de novo serine biosynthesis, producing 3-phosphohydroxypyruvate by NAD+-coupled oxidation of 3-phosphoglycerate (3PG). The PHGDH reaction is reversible and, under standard conditions, thermodynamically favors the direction from 3-phosphohydroxypyruvate to 3PG.

PSAT1 (Phosphoserine aminotransferase) up-regulates the activity of 3-phosphonatooxypyruvate(3-) (small molecule) by chemical modification.
  Evidence (PMID 30034403; Arabidopsis thaliana): Phosphoserine aminotransferase (PSAT) is a pyridoxal 5′-phosphate (PLP)-dependent enzyme that catalyzes the conversion of 3-phosphohydroxypyruvate (3-PHP) to 3-phosphoserine (PSer) in an L-glutamate (Glu)-linked reversible transamination reaction.

3-phosphonato-D-glycerate(3-) (small molecule) up-regulates the quantity of 3-phosphonatooxypyruvate(3-) (small molecule) as its precursor.
  Evidence (PMID 25406093; Homo sapiens): PHDGH catalyzes the first reaction of de novo serine biosynthesis, producing 3-phosphohydroxypyruvate by NAD+-coupled oxidation of 3-phosphoglycerate (3PG). The PHGDH reaction is reversible and, under standard conditions, thermodynamically favors the direction from 3-phosphohydroxypyruvate to 3PG.

O-phosphonato-L-serine(2-) (small molecule) up-regulates the quantity of 3-phosphonatooxypyruvate(3-) (small molecule) as its precursor.
  Evidence (PMID 30034403; Arabidopsis thaliana): Phosphoserine aminotransferase (PSAT) is a pyridoxal 5′-phosphate (PLP)-dependent enzyme that catalyzes the conversion of 3-phosphohydroxypyruvate (3-PHP) to 3-phosphoserine (PSer) in an L-glutamate (Glu)-linked reversible transamination reaction.